Organism: Homo sapiens
Source: miRTarBase
Content: experimentally tested microRNA to target interactions; genes are those of the organism named

Weak evidence from HITS-CLIP, PMID 19536157 (5):
- CDIPT (CDP-diacylglycerol--inositol 3-phosphatidyltransferase)
- LETM2 (leucine zipper and EF-hand containing transmembrane protein 2)
- MAPKAPK5 (MAPK activated protein kinase 5)
- PPP1R16B (protein phosphatase 1 regulatory subunit 16B)
- TOP2B (DNA topoisomerase II beta)

Weak evidence from HITS-CLIP, PMID 21572407 (1):
- PCNX2 (pecanex 2)

Weak evidence from HITS-CLIP, PMID 22927820 (2):
MTMR9, SLC35F6

Weak evidence from HITS-CLIP, PMID 23313552 (124):
ABCG8 ABHD14A-ACY1 ABHD18 ACOT9 ACY1 ADO AGMAT AIFM2 ANKS4B APEX2 ARGFX ASB16 BKGD C15orf40 C1orf50 CCDC125 CCDC198 CCS CD28 CEP104 CFAP68 CLPX CPT1A CXorf38 DDI2
DNAJB4 EIF2B2 ESR2 F2RL1 FAAP24 FOXRED2 GABPB1 GDF5-AS1 GK5 GNB5 GPRIN3 GTF2H3 GTF2IRD2 GTF2IRD2B HOOK3 HS3ST1 IFIT3 IRAK4 KCND3 KDSR KIAA1549 LDHD LIMD1 LINC00598 LRIF1
LRRD1 LY6G5B MAN2B2 MBD1 METTL8 MICA MRI1 MTRFR MYLK3 MYO1F MYPN NSD1 NUGGC OCIAD1 ORAI2 PARD3 PCP4L1 PDE4C PDHB PIGO PLAA POLM PRXL2A PTGIS PTPN4
RABGAP1L RBM41 RFK RNF19B RPL14 RTN2 SANBR SELENOI SERINC1 SF3B3 SH3BP5 SLC25A33 SLC6A4 SLC7A11 SNIP1 STX4 SYNPO2L TENT4B THAP6 THEM4 TIMM10 TIPE1 TLR7 TMED2 TNFRSF10B
TNIP3 TRAF3IP2 TRIM58 TRIOBP TSPAN6 UACA UBE2B UBE2V2 USP15 VPS53 WFDC6 WRN WWC1 XTBD1 ZBTB25 ZMAT3 ZNF347 ZNF446 ZNF578 ZNF665 ZNF707 ZNF865 ZNF878 ZNHIT6

Weak evidence from HITS-CLIP, PMID 23706177 (6):
WDR73, RMND1, ABI2, N4BP2L2, ZNF785, RAB42

Weak evidence from HITS-CLIP, PMID 23824327 (65):
AKIRIN1 ANO7 ARHGEF39 ASB8 ATCAY BHMT2 CBX5 CEP135 CERS4 CRY2 CSNK1E CYP27C1 DARS1 DHODH DPP9 DSTYK EGFLAM EMC3 EMC7 FBXO47 FFAR4 FOXO3 GALNT10 GATAD1 GOLGA2
GRM6 ICA1L IMP4 LCTL LNPK METTL21A MFSD2A NMNAT1 NRG2 NUDT3 PDCD4 PDF PEX26 PLAAT3 PNRC1 POC1A POLR3F PRPF38A RBL1 RBM3 RNF216 RPL7L1 SCO1 SEC14L4 SENP8
SHE SLC25A37 SLFN13 STAG1 TASL TLCD2 TPST2 UBE2F WASF2 WDR53 ZDHHC15 ZNF48 ZNF554 ZNF562 ZNF626

Weak evidence from HITS-CLIP, PMID 24906430 (1):
- TMOD3 (tropomodulin 3)

Weak evidence from HITS-CLIP, PMID 27418678 (13):
- C17orf75 (chromosome 17 open reading frame 75)
- CAPZA2 (capping actin protein of muscle Z-line subunit alpha 2)
- CLSPN (claspin)
- CYB5R4 (cytochrome b5 reductase 4)
- DCPH1 (damage control phosphatase 1)
- DNAAF10 (dynein axonemal assembly factor 10)
- GRIK2 (glutamate ionotropic receptor kainate type subunit 2)
- LDB1 (LIM domain binding 1)
- LRRC58 (leucine rich repeat containing 58)
- MPPE1 (metallophosphoesterase 1)
- MRPS10 (mitochondrial ribosomal protein S10)
- SP2 (Sp2 transcription factor)
- ZNF257 (zinc finger protein 257)

Weak evidence from PAR-CLIP, PMID 20371350 (5):
GOLGA4, IGFBP5, MTRNR2L1, POLQ, TCHHL1

Weak evidence from PAR-CLIP, PMID 21572407 (6):
EMB, RB1, HSPA4L, SAMD8, TMEM245, F2RL3

Weak evidence from PAR-CLIP, PMID 22012620 (10):
- CALHM5 (calcium homeostasis modulator family member 5)
- STX7 (syntaxin 7)
- SLC35E2A (solute carrier family 35 member E2A (pseudogene))
- CLOCK (clock circadian regulator)
- EPB41L1 (erythrocyte membrane protein band 4.1 like 1)
- LPGAT1 (lysophosphatidylglycerol acyltransferase 1)
- TM7SF3 (transmembrane 7 superfamily member 3)
- WDR97 (WD repeat domain 97)
- MOGAT1 (monoacylglycerol O-acyltransferase 1)
- PACS1 (phosphofurin acidic cluster sorting protein 1)

Weak evidence from PAR-CLIP, PMID 22100165 (2):
- EMC1 (ER membrane protein complex subunit 1)
- HRH1 (histamine receptor H1)

Weak evidence from PAR-CLIP, PMID 23446348 (95):
TYRO3, PRIM1, CHST6, ARLN, AGO3, CNKSR3, POLR3A, TSLIG2, COX19, CYCS, IVD, SLC16A13, H2BC7, SERF2, MINDY2, CEP72, CCL5, CRISPLD2, COMTD1, SPHAR, SAV1, CCDC30, GPR155, TTF2, LRRC55,
HSPE1-MOB4, BCAS4, EFCAB11, ALG1, C1orf220, ODF2L, TRIM74, KIF6, HYPK, UBXN2A, RAB4A, WSB1, GADL1, SLC30A2, DNAJC10, HYCC2, ZNF460, CASP16P, MFN1, SLC2A8, CREB1, QRFPR, ZNF703, KIF1C, TMEM134,
KCNMB1, TRIM72, NEK8, TNRC6B, CRCP, HMGB1, SLC25A15, MED18, SBNO1, RBM4B, EIF4E, ZNF708, GGA2, STX17, TTLL12, RAB9A, H2AC13, DCTN6, CACYBP, TIMELESS, TAOK1, LMTK2, NT5C2, BCL2L2, ANKRD62,
MOB4, ZNF682, SLC28A1, PLPBP, KCTD21, FIG4, PLA2G12A, SEPTIN14, TRIM73, HIP1, NKAP, ZFP14, SDHAF1, PRPF4, ZNF526, ASH2L, FOXK1, FANCA, ZNF563, THOC5

Weak evidence from PAR-CLIP, PMID 23592263 (14):
- BCL2L2-PABPN1 (BCL2L2-PABPN1 readthrough)
- CTC1 (CST telomere replication complex component 1)
- H4C14 (H4 clustered histone 14)
- H4C15 (H4 clustered histone 15)
- HES7 (hes family bHLH transcription factor 7)
- LMBR1L (limb development membrane protein 1 like)
- MRPS21 (mitochondrial ribosomal protein S21)
- PABPN1 (poly(A) binding protein nuclear 1)
- PER1 (period circadian regulator 1)
- PEX10 (peroxisomal biogenesis factor 10)
- SPRY4 (sprouty RTK signaling antagonist 4)
- STAU1 (staufen double-stranded RNA binding protein 1)
- STMN1 (stathmin 1)
- ZNF473 (zinc finger protein 473)

Weak evidence from PAR-CLIP, PMID 26701625 (4):
- SYNJ2BP (synaptojanin 2 binding protein)
- LMNB2 (lamin B2)
- PHB2 (prohibitin 2)
- EMC10 (ER membrane protein complex subunit 10)

Weak evidence from PAR-CLIP, PMID 27292025 (19):
- ALDOA (aldolase, fructose-bisphosphate A)
- KIF3A (kinesin family member 3A)
- METTL2B (methyltransferase 2B, tRNA N3-cytidine)
- TPMT (thiopurine S-methyltransferase)
- STRIP2 (striatin interacting protein 2)
- GMEB1 (glucocorticoid modulatory element binding protein 1)
- DSC1 (desmocollin 1)
- TXNL4A (thioredoxin like 4A)
- AGO4 (argonaute RISC component 4)
- TBXA2R (thromboxane A2 receptor)
- CLASP1 (cytoplasmic linker associated protein 1)
- DUSP18 (dual specificity phosphatase 18)
- C11orf98 (chromosome 11 open reading frame 98)
- ZNF623 (zinc finger protein 623)
- GJC1 (gap junction protein gamma 1)
- TXK (TXK tyrosine kinase)
- TRIM65 (tripartite motif containing 65)
- ECHDC3 (enoyl-CoA hydratase domain containing 3)
- SLC12A6 (solute carrier family 12 member 6)

microRNA: hsa-miR-5089-5p
